Ortholog: beta-adrenergic-receptor kinase
KEGG ortholog K00910
Symbol: ADRBK, GRK
EC: 2.7.11.15

## Pathways
Chemokine signaling pathway (map04062)
Endocytosis (map04144)
Hedgehog signaling pathway (map04340)
Glutamatergic synapse (map04724)
Olfactory transduction (map04740)
Phototransduction - fly (map04745)
Morphine addiction (map05032)

## Functional classification
KEGG Orthology (KO) > Brite Hierarchies > Protein families: metabolism > Protein kinases
KEGG Orthology (KO) > Brite Hierarchies > Protein families: signaling and cellular processes > Exosome
Enzymes > 2. Transferases > 2.7  Transferring phosphorus-containing groups > 2.7.11  Protein-serine/threonine kinases > 2.7.11.15  beta-adrenergic-receptor kinase
Protein kinases > Serine/threonine kinases: AGC group > GRK family [OT]
Exosome > Exosomal proteins > Exosomal proteins of haemopoietic cells  (B-cell, T-cell, DC-cell, reticulocyte, and mast cell)

## Genes in model organisms
Homo sapiens (human): GRK2, GRK3
Mus musculus (house mouse): Grk2, Grk3
Drosophila melanogaster (fruit fly): Gprk1
Caenorhabditis elegans (nematode): grk-2
Rattus norvegicus (rat): Grk2, Grk3
Danio rerio (zebrafish): grk3

## Cross-references
GO: 0047696

## References
Daaka Y et al. Receptor and G betagamma isoform-specific interactions with G protein-coupled receptor kinases. Proc Natl Acad Sci U S A 94:2180-5 (1997) PMID:9122168
Pao CS and Benovic JL. Structure/function analysis of alpha2A-adrenergic receptor interaction with G protein-coupled receptor kinase 2. J Biol Chem 280:11052-8 (2005) doi:10.1074/jbc.M412996200
